MNXR102836: Phosphatidylinositol 4-kinase (C18:1,C18:2)

Reaction: 1-Phosphatidyl-1D-myo-inositol 4-phosphate (homo sapiens, C18:1, C18:2) + ADP = Phosphatidylinositol (homo sapiens, C18:1, C18:2) + ATP
Not balanced or not checked.
Compounds:
- 1-Phosphatidyl-1D-myo-inositol 4-phosphate (homo sapiens, C18:1, C18:2) (MNXM146437; biggM:pail4p_hs_18_1_18_2)
- ADP (MNXM40333; chebi:456216), C10H12N5O10P2, charge -3, SMILES NC1=NC=NC2=C1N=CN2[C@@H]1O[C@H](COP(=O)([O-])OP(=O)([O-])[O-])[C@@H](O)[C@H]1O
- Phosphatidylinositol (homo sapiens, C18:1, C18:2) (MNXM147263; biggM:pail_hs_18_1_18_2)
- ATP (MNXM3; chebi:30616), C10H12N5O13P3, charge -4, SMILES NC1=NC=NC2=C1N=CN2[C@@H]1O[C@H](COP(=O)([O-])OP(=O)([O-])OP(=O)([O-])[O-])[C@@H](O)[C@H]1O

The same reaction in each source database:
- BiGG PIK4_18_1_18_2 (Phosphatidylinositol 4-kinase (C18:1,C18:2)): ADP C10H12N5O10P2 + H+ + 1-Phosphatidyl-1D-myo-inositol 4-phosphate (homo sapiens, C18:1, C18:2) = ATP C10H12N5O13P3 + Phosphatidylinositol (homo sapiens, C18:1, C18:2)
